Regulon: cynR regulon
Organism: Escherichia coli str. K-12 substr. MG1655
Source: Abasy Atlas
Regulator gene: b0338, DNA-binding transcriptional dual regulator CynR

Activated targets (3):
- cynT (b0339), carbonic anhydrase monomer: strong evidence
- cynS (b0340), cyanase monomer: strong evidence
- cynX (b0341), cyanate transporter: strong evidence

Repressed targets (1):
- cynR (b0338), CynR DNA-binding transcriptional repressor: strong evidence
